homer
KEGG ortholog K15010
Symbol: HOMER

## Pathways
  FoxO signaling pathway (map04068)
  Glutamatergic synapse (map04724)

## Diseases
  Deafness, autosomal dominant (H00604)

## Functional classification
  KEGG Orthology (KO) > Brite Hierarchies > Protein families: signaling and cellular processes > Cilium and associated proteins
  Cilium and associated proteins > Other cilia and associated proteins > Stereociliary proteins

## Genes in model organisms
  Homo sapiens (human): HOMER3, HOMER2, HOMER1
  Mus musculus (house mouse): Homer1, Homer2, Homer3
  Drosophila melanogaster (fruit fly): homer
  Rattus norvegicus (rat): Homer1, Homer2, Homer3
  Danio rerio (zebrafish): 100330028, homer1, homer3b, homer1b, homer2

## References
  Xiao B et al. Homer regulates the association of group 1 metabotropic glutamate receptors with multivalent complexes of homer-related, synaptic proteins. Neuron 21:707-16 (1998) PMID:9808458
  Duncan RS et al. Effects of Vesl/Homer proteins on intracellular signaling. Exp Biol Med (Maywood) 230:527-35 (2005) doi:10.1177/153537020523000803
